# T-box(Asn) - Clostridiaceae

Organism: Clostridiaceae
Source: RegPrecise 3
Regulator type: RNA regulatory element
Genomes: Clostridium beijerincki NCIMB 8052 (1 genes); Clostridium perfringens ATCC 13124 (2 genes); Clostridium tetani E88 (2 genes); Clostridium acetobutylicum ATCC 824 (4 genes); Clostridium difficile 630 (2 genes); Clostridium sp. OhILAs (1 genes); Clostridium phytofermentans ISDg (3 genes); Clostridium novyi NT (1 genes); Clostridium scindens ATCC 35704 (5 genes); Clostridium sp. SS2/1 (1 genes); Clostridium bolteae ATCC BAA-613 (4 genes); Clostridium botulinum A str. ATCC 3502 (1 genes); Clostridium leptum DSM 753 (3 genes); Clostridium kluyveri DSM 555 (2 genes); Clostridium bartlettii DSM 16795 (6 genes); Clostridium hiranonis DSM 13275 (1 genes); Clostridium sp. L2-50 (1 genes)

Regulated gene orthologs, most conserved first:
- asnS (Asparaginyl-tRNA synthetase (EC 6.1.1.22)): 9 of 17 genomes (CPF_2823, CTC00143, CD2245, Clos_2341, NT01CX_1233, CBO0597, CKL_0118, CLOBAR_02614, CLOHIR_00190)
- aspS2 (Aspartyl-tRNA synthetase (EC 6.1.1.12)): 6 of 17 genomes (Cbei_2126, CAC2979, null, CLOSCI_03776, CLOBOL_01137, CLOBAR_01754)
- gatA (Aspartyl-tRNA(Asn) amidotransferase subunit A (EC 6.3.5.6) @ Glutamyl-tRNA(Gln) amidotransferase subunit A (EC 6.3.5.7)): 6 of 17 genomes (CAC2977, null, CLOSCI_03773, CLOBOL_01139, CLOLEP_02148, CLOBAR_01756)
- gatC (Aspartyl-tRNA(Asn) amidotransferase subunit C (EC 6.3.5.6) @ Glutamyl-tRNA(Gln) amidotransferase subunit C (EC 6.3.5.7)): 5 of 17 genomes (CAC2978, null, CLOSCI_03774, CLOBOL_01138, CLOBAR_01755)
- gatB (Aspartyl-tRNA(Asn) amidotransferase subunit B (EC 6.3.5.6) @ Glutamyl-tRNA(Gln) amidotransferase subunit B (EC 6.3.5.7)): 5 of 17 genomes (CAC2976, CLOSCI_03772, CLOBOL_01140, CLOLEP_02149, CLOBAR_01757)
- asnA (Aspartate--ammonia ligase (EC 6.3.1.1)): 4 of 17 genomes (CPF_2233, CTC00781, CD2695, CLOBAR_00503)
- aspS (Aspartyl-tRNA synthetase (EC 6.1.1.12)): 3 of 17 genomes (CLOSS21_03157, CLOLEP_02147, CLOL250_01449)
- asnB (Asparagine synthetase [glutamine-hydrolyzing] (EC 6.3.5.4)): 1 of 17 genomes (CKL_2310)

Biological process: Amino acid metabolism
Effector: Asn-tRNA
Regulator family: RF00230
